Ephx2 (Bifunctional epoxide hydrolase 2, P34914), Mus musculus
============================================================

Lipid metabolism enzyme curated in SwissLipids (SLP:000001106). Curated reactions: 11.

1. 1 H2O + 1 8-hydroxy-(11S,12S)-epoxy-(5Z,9E,14Z)-eicosatrienoate => 1 Trioxilin A3 (RHEA:50897)
2. 1 H2O + 1 (11S,12S)-hepoxilin B3 (8S) => 1 Trioxilin B3 (RHEA:50901)
3. 1 (8S,9R)-epoxy-(5Z,11Z,14Z)-eicosatrienoate + 1 H2O => 1 (8S,9S)-dihydroxy-(5Z,11Z,14Z)-eicosatrienoate (RHEA:53973)
4. 1 H2O + 1 (14R,15S)-epoxy-(5Z,8Z,11Z)-eicosatrienoate => 1 (14R,15R)-dihydroxy-(5Z,8Z,11Z)-eicosatrienoate (RHEA:53977)
5. 1 H2O + 1 (11S,12R)-epoxy-(5Z,8Z,14Z)-eicosatrienoate => 1 (11R,12R)-dihydroxy-(5Z,8Z,14Z)-eicosatrienoate (RHEA:53981)
6. 1 (11S,12R)-epoxy-(5Z,8Z,14Z)-eicosatrienoate + 1 H2O => 1 (11S,12S)-dihydroxy-(5Z,8Z,14Z)-eicosatrienoate (RHEA:53985)
7. 1 H2O + 1 (14S,15R)-epoxy-(5Z,8Z,11Z)-eicosatrienoate => 1 (14R,15R)-dihydroxy-(5Z,8Z,11Z)-eicosatrienoate (RHEA:53993)
8. 1 (14S,15R)-epoxy-(5Z,8Z,11Z)-eicosatrienoate + 1 H2O => 1 (14S,15S)-dihydroxy-(5Z,8Z,11Z)-eicosatrienoate (RHEA:53997)
9. 1 H2O + 1 (11R,12S)-epoxy-(5Z,8Z,14Z)-eicosatrienoate => 1 (11S,12S)-dihydroxy-(5Z,8Z,14Z)-eicosatrienoate (RHEA:54005)
10. 1 (11R,12S)-epoxy-(5Z,8Z,14Z)-eicosatrienoate + 1 H2O => 1 (11R,12R)-dihydroxy-(5Z,8Z,14Z)-eicosatrienoate (RHEA:54001)
11. 1 (8S,9R)-epoxy-(5Z,11Z,14Z)-eicosatrienoate + 1 H2O => 1 (8R,9R)-dihydroxy-(5Z,11Z,14Z)-eicosatrienoate (RHEA:54017)